Preclinical Evidence for the Interplay between Oxidative Stress and RIP1-Dependent Cell Death in Neurodegeneration: State of the Art and Possible Therapeutic Implications
Preclinical Evidence for the Interplay between Oxidative Stress and RIP1-Dependent Cell Death in Neurodegeneration: State of the Art and Possible Therapeutic Implications. Danuta Jantas, et al. Antioxidants (Basel). 2021 Oct;10(10):1518. PMC8532910, F1

Mechanisms of RIP1-dependent necroptosis and apoptosis. The RIP1-dependent cell death in the classical way can be induced via activation of the death receptor pathway. In the first step, TNFα or FasL, via binding to the respective receptor (TNFR1 or Fas), triggers complex I assembly (TNFR1, TRADD, RIP1, TRAF2, cIAPs and CYLD). Under unavailability of TRADD or cIAPs, complex II b is formed (RIP1, RIP3, FADD and caspase 8), which induces RIP1-dependent apoptosis. Another scenario is initiated when caspase-8 or FADD are deficient then complex II c (necrosome) built from RIP1-RIP3 is formed. Subsequently, it phosphorylates and recruits MLKL, which oligomerize in plasma or other intracellular organs (mitochondria, ER, lysosomes) membranes, leading to their damage and cell death via necroptosis. Moreover, plasma membrane perforation evokes the release of DAMPs, which induces inflammatory response in surrounding tissue. Among other inducers of necroptosis, the following can be listed: LPS, TLRs, ROS, DNA damage, excitotoxicity and calcium overload. Beyond MLKL, among other postulated executioners of necroptosis, ROS, AIF, Drp-1, JNK, p38, ERK1/2, calpains and lysosome enzymes can be mentioned. Abbreviations: AIF—Apoptosis-Inducing Factor; cas-3/7—caspase 3/7; cas-8—caspase 8; cIAPs—cellular inhibitor of apoptosis proteins; CYLD—cylindromatosis; DAMPs—Damage-Associated Molecular Patterns; Drp1—Dynamin-related protein; ER—endoplasmic reticulum; ERK1/2—extracellular signal-regulated kinase 1/2; Fas—death receptor Fas; FasL—Fas ligand; Glu—glutamate; GluRs—glutamate receptors; inh.—inhibitors; JNK—c-JUN N-terminal kinase; LPS—liposaccharide; Lys—lysosomes; MLKL—mixed lineage kinase domain-like protein; PM—plasma membrane; RIP1—receptor-interacting protein kinase 1; RIP3—receptor-interacting protein kinase 3; ROS—reactive oxygen species; TLRs—Toll-like receptors; TNFα—tumor necrosis factor alpha; TNFR1—TNF receptor 1; TRADD—TNFR1-associated death domain; TRAF2—TNFR-associated factor 2.

Possible Homo sapiens genes, matched automatically to the figure's text: TRADD, CYLD, FADD, TNF, FAS, MLKL
